Published model iRS605_fixed: Purine and Pyrimidine Biosynthesis
Organism: an organism that the file does not name
22 reactions.
The model file names no subsystems; reactions are grouped by the subsystem or pathway that their identifiers have in BiGG, VMH, KEGG or MetaCyc, so a group may be only a fragment of its pathway.

reaction | equation | compartment | EC | gene rule | PMID
adenylosuccinate lyase | (S)-2-[5-Amino-1-(5-phospho-D-ribosyl)imidazole-4-carboxamido]succinate <-> 5-Amino-1-(5-Phospho-D-ribosyl)imidazole-4-carboxamide + Fumarate | cytosol | 4.3.2.2 | - | -
phosphoribosylaminoimidazolecarboxamide formyltransferase | 10-Formyltetrahydrofolate + 5-Amino-1-(5-Phospho-D-ribosyl)imidazole-4-carboxamide <-> 5-Formamido-1-(5-phospho-D-ribosyl)imidazole-4-carboxamide + 5,6,7,8-Tetrahydrofolate | cytosol | 2.1.2.3 | - | -
IMP cyclohydrolase | H2O + IMP <-> 5-Formamido-1-(5-phospho-D-ribosyl)imidazole-4-carboxamide | cytosol | 2.1.2.3, 3.5.4.10 | - | -
phosphoribosylglycinamide formyltransferase | 10-Formyltetrahydrofolate + N1-(5-Phospho-D-ribosyl)glycinamide <-> N2-Formyl-N1-(5-phospho-D-ribosyl)glycinamide + H+ + 5,6,7,8-Tetrahydrofolate | cytosol | 2.1.2.2 | - | -
phosphoribosylformylglycinamidine synthase | ATP + N2-Formyl-N1-(5-phospho-D-ribosyl)glycinamide + L-Glutamine + H2O -> ADP + 2-(Formamido)-N1-(5-phospho-D-ribosyl)acetamidine + L-Glutamate + 2 H+ + Phosphate | cytosol | 6.3.5.3 | - | -
phosphoribosylaminoimidazole synthetase | ATP + 2-(Formamido)-N1-(5-phospho-D-ribosyl)acetamidine -> ADP + 5-amino-1-(5-phospho-D-ribosyl)imidazole + H+ + Phosphate | cytosol | 6.3.3.1 | - | -
phosphoribosylaminoimidazole carboxylase | 5-amino-1-(5-phospho-D-ribosyl)imidazole + ATP + Bicarbonate -> 5-phosphoribosyl-5-carboxyaminoimidazole + ADP + H+ + Phosphate | cytosol | 6.3.4.18 | - | -
phosphoribosylaminoimidazole carboxylase (mutase rxn) | 5-amino-1-(5-phospho-D-ribosyl)imidazole-4-carboxylate <-> 5-phosphoribosyl-5-carboxyaminoimidazole | cytosol | 5.4.99.18 | - | -
adenylsuccinate lyase | N6-(1,2-Dicarboxyethyl)-AMP <-> AMP + Fumarate | cytosol | 4.3.2.2 | - | -
adenylosuccinate synthetase | L-Aspartate + GTP + IMP -> N6-(1,2-Dicarboxyethyl)-AMP + GDP + 2 H+ + Phosphate | cytosol | 6.3.4.4 | - | -
aspartate carbamoyltransferase | L-Aspartate + Carbamoyl phosphate -> N-Carbamoyl-L-aspartate + H+ + Phosphate | cytosol | 2.1.3.2 | - | -
dihydroorotase | (S)-Dihydroorotate + H2O <-> N-Carbamoyl-L-aspartate + H+ | cytosol | 3.5.2.3 | - | -
CTP synthase (glutamine) | ATP + L-Glutamine + H2O + UTP -> ADP + CTP + L-Glutamate + 2 H+ + Phosphate | cytosol | 6.3.4.2 | - | -
dihydoorotic acid dehydrogenase (quinone8) | (S)-Dihydroorotate + Ubiquinone-8 -> Orotate + Ubiquinol-8 | cytosol | - | - | -
orotate phosphoribosyltransferase | Orotidine 5'-phosphate + Diphosphate <-> Orotate + 5-Phospho-alpha-D-ribose 1-diphosphate | cytosol | 2.4.2.10 | - | -
glutamine phosphoribosyldiphosphate amidotransferase | L-Glutamine + H2O + 5-Phospho-alpha-D-ribose 1-diphosphate -> L-Glutamate + Diphosphate + 5-Phospho-beta-D-ribosylamine | cytosol | 2.4.2.14 | - | -
dihydroorotic acid (menaquinone-8) | (S)-Dihydroorotate + Menaquinone 8 -> Menaquinol 8 + Orotate | cytosol | - | - | -
Phosphoribosylglycinamide formyltransferase 2 | ATP + Formate + N1-(5-Phospho-D-ribosyl)glycinamide -> ADP + N2-Formyl-N1-(5-phospho-D-ribosyl)glycinamide + H+ + Phosphate | cytosol | 2.1.2, 2.1.2.- | - | -
IMP dehydrogenase | H2O + IMP + NAD+ -> H+ + NADH + Xanthosine 5'-phosphate | cytosol | 1.1.1.205 | - | -
GMP synthase (glutamine-hydrolysing) | ATP + L-Glutamine + H2O + Xanthosine 5'-phosphate -> AMP + L-Glutamate + GMP + 2 H+ + Diphosphate | cytosol | 6.3.5.2 | - | -
orotidine-5'-phosphate decarboxylase | H+ + Orotidine 5'-phosphate -> CO2 + UMP | cytosol | 4.1.1.23 | - | -
yUMP synthetase | alpha-D-Ribose 5-phosphate + Uracil <-> H2O + Pseudouridine 5'-phosphate | cytosol | - | - | -